Enzyme: CAMK2A (calcium/calmodulin dependent protein kinase II alpha)
Organism: Homo sapiens
Source: iPTMnet

Substrates (phosphorylation sites) (49):
- ITPKA (inositol-trisphosphate 3-kinase A): T311 (SIGNOR); PMID 9155020
- ETS2 (ETS proto-oncogene 2, transcription factor): S246 (SIGNOR); S310 (SIGNOR); S313 (SIGNOR); PMID 19182667
- BCL10 (BCL10 immune signaling adaptor): S138 (neXtProt); PMID 17052756
- KRT18 (keratin 18): S53 (HPRD); PMID 1374067, 17924679, 18669648, 19007248, 20068231, 7523419
- OPRM1 (opioid receptor mu 1): S268 (SIGNOR); S270 (SIGNOR); T372 (SIGNOR); PMID 10908300
- ALOX5 (arachidonate 5-lipoxygenase): S272 (SIGNOR); PMID 18978352
- ITGB1BP1 (integrin subunit beta 1 binding protein 1): T38 (HPRD); PMID 9813144
- EGFR (epidermal growth factor receptor): S1064 (HPRD); S1070 (HPRD); S1071 (HPRD); S1081 (HPRD); S1120 (HPRD); S1166 (HPRD); S768 (HPRD); S1070 (neXtProt); S1071 (neXtProt); S1166 (neXtProt); S768 (neXtProt); S1064 (SIGNOR); S1070 (SIGNOR); S1071 (SIGNOR); S1081 (SIGNOR); S1120 (SIGNOR); S1166 (SIGNOR); S768 (SIGNOR); PMID 10347170, 18669648, 18691976, 20068231, 1309762, 16799092, 17389395, 20166139
- NOS1 (nitric oxide synthase 1): S852 (HPRD); S852 (neXtProt); PMID 10400690, 10874031, 12630910, 1375933
- CAMK2A (calcium/calmodulin dependent protein kinase II alpha): T286 (HPRD); T305 (HPRD); T286 (neXtProt); S314 (SIGNOR); T286 (SIGNOR); T305 (SIGNOR); T306 (SIGNOR); PMID 9452388, 12408851, 15800181, 19217379, 1324926, 1849884
- PTK2 (protein tyrosine kinase 2): S843 (SIGNOR); PMID 15845548
- PEA15 (proliferation and apoptosis adaptor protein 15): S116 (SIGNOR); PMID 15916534
- GRIN2B (glutamate ionotropic receptor NMDA type subunit 2B): S1303 (HPRD); S383 (HPRD); S1303 (neXtProt); PMID 11306676, 12147342, 8940188, 21610080, 22427672
- GRIA4 (glutamate ionotropic receptor AMPA type subunit 4): S862 (SIGNOR); PMID 12536214
- CACNA1B (calcium voltage-gated channel subunit alpha1 B): S2120 (SIGNOR); PMID 16982421
- CD44 (CD44 molecule (IN blood group)): S706 (SIGNOR); PMID 11463356, 9580567
- LIPE (lipase E, hormone sensitive type): S855 (SIGNOR); PMID 9636039
- RIMS1 (regulating synaptic membrane exocytosis 1): S242 (SIGNOR); S288 (SIGNOR); PMID 12871946
- HSF1 (heat shock transcription factor 1): S230 (HPRD); S230 (UniProt); PMID 11447121
- GRIN2A (glutamate ionotropic receptor NMDA type subunit 2A): S1291 (HPRD); PMID 12147342
- SMAD2 (SMAD family member 2): S110 (HPRD); S240 (HPRD); S260 (HPRD); S110 (SIGNOR); S240 (SIGNOR); S260 (SIGNOR); PMID 11027280
- PTPRA (protein tyrosine phosphatase receptor type A): S204 (neXtProt); PMID 18809727
- SYNGAP1 (synaptic Ras GTPase activating protein 1): S1073 (HPRD); S1138 (HPRD); T1077 (HPRD); PMID 14970204, 15358237
- GABBR1 (gamma-aminobutyric acid type B receptor subunit 1): S868 (SIGNOR); PMID 20643921
- IRF3 (interferon regulatory factor 3): S386 (neXtProt); PMID 18818394
- CYLD (CYLD lysine 63 deubiquitinase): S362 (SIGNOR); S772 (SIGNOR); PMID 24614225
- GRIA1 (glutamate ionotropic receptor AMPA type subunit 1): S832 (neXtProt); PMID 21610080, 22427672
- ETS1 (ETS proto-oncogene 1, transcription factor): S251 (HPRD); S257 (HPRD); S282 (HPRD); S285 (HPRD); S251 (SIGNOR); S257 (SIGNOR); S282 (SIGNOR); S285 (SIGNOR); PMID 12475968
- ABI1 (abl interactor 1): S88 (neXtProt); PMID 22993434
- SRF (serum response factor): S103 (HPRD); T160 (HPRD); PMID 10318869, 10753652, 8413226
- CEBPB (CCAAT enhancer binding protein beta): S325 (HPRD); PMID 1314426
- ATP2A2 (ATPase sarcoplasmic/endoplasmic reticulum Ca2+ transporting 2): S38 (HPRD); S38 (SIGNOR); PMID 7929371
- ERBB2 (erb-b2 receptor tyrosine kinase 2): T1172 (neXtProt); PMID 8700533
- DRD3 (dopamine receptor D3): S229 (neXtProt); PMID 19217379
- MAPT (microtubule associated protein tau): S204 (HPRD); S267 (HPRD); S298 (HPRD); S262 (HPRD); S356 (HPRD); S552 (SIGNOR); S579 (SIGNOR); T548 (SIGNOR); PMID 10090741, 12387894, 7706316, 8999860, 9735171, 9771888, 9832145, 10737616, 12435421
- GFPT1 (glutamine--fructose-6-phosphate transaminase 1): S261 (SIGNOR); PMID 17941647
- RCHY1 (ring finger and CHY zinc finger domain containing 1): S155 (SIGNOR); T154 (SIGNOR); PMID 17568776
- HOMER3 (homer scaffold protein 3): S120 (neXtProt); S159 (neXtProt); S176 (neXtProt); PMID 18480293
- DLG1 (discs large MAGUK scaffold protein 1): S232 (HPRD); S232 (neXtProt); PMID 12933808
- TH (tyrosine hydroxylase): S19 (SIGNOR); PMID 1680128
- STMN1 (stathmin 1): S16 (SIGNOR); PMID 16982419, 9686569
- GFAP (glial fibrillary acidic protein): S13 (HPRD); S17 (HPRD); S38 (HPRD); S393 (HPRD); PMID 2114109, 2155236, 7822264, 9099667
- CALD1 (caldesmon 1): S643 (SIGNOR); S656 (SIGNOR); PMID 2170388
- PDC (phosducin): S54 (HPRD); S73 (HPRD); S21 (HPRD); S2 (HPRD); PMID 11331285, 2394752
- HRH1 (histamine receptor H1): S398 (SIGNOR); T140 (SIGNOR); PMID 15107581
- LRRC7 (leucine rich repeat containing 7): S1439 (HPRD); PMID 11160423
- NCOR2 (nuclear receptor corepressor 2): S2426 (SIGNOR); PMID 22888005
- CREB1 (cAMP responsive element binding protein 1): S142 (SIGNOR); PMID 11013247, 11970864, 9668047
- CHAT (choline O-acetyltransferase): T574 (HPRD); T456 (HPRD); T574 (SIGNOR); PMID 10861222, 12486117
